EC 1.14.11.60: scopoletin 8-hydroxylase (BRENDA)
Reaction: scopoletin + 2-oxoglutarate + O2 = fraxetin + succinate + CO2
Class: Oxidoreductases > Acting on paired donors, with incorporation or reduction of molecular oxygen > With 2-oxoglutarate as one donor, and incorporation of one atom of oxygen into each donor
Synonyms: At3g12900, At3g12900 protein, S8H

Siwinska, J.; Siatkowska, K.; Olry, A.; Grosjean, J.; Hehn, A.; Bourgaud, F.; Meharg, A.A.; Carey, M.; Lojkowska, E.; Ihnatowicz, A. Scopoletin 8-hydroxylase a novel enzyme involved in coumarin biosynthesis and iron-deficiency responses in Arabidopsis (2018), J. Exp. Bot., 69, 1735-1748 .
Organisms: Arabidopsis thaliana, Arabidopsis thaliana Col-0
Protein: S8H (Q9LE86) [Arabidopsis thaliana, Arabidopsis thaliana Col-0]
Natural substrates and products: scopoletin + 2-oxoglutarate + O2 -> fraxetin + succinate + CO2 (the enzyme is involved in coumarin biosynthesis and iron-deficiency responses in Arabidopsis) [Arabidopsis thaliana, Arabidopsis thaliana Col-0]
Substrates and products: scopoletin + 2-oxoglutarate + O2 -> fraxetin + succinate + CO2 [Arabidopsis thaliana, Arabidopsis thaliana Col-0]
Metals and ions: Fe2+ (enzyme efficiency is best in the presence of 0.05 mM Fe2+) [Arabidopsis thaliana]
Inhibitors (-): Fe2+ (concentrations above 0.05 mM significantly reduce the enzyme activity, leading to decreased fraxetin synthesis) [Arabidopsis thaliana]
KM: 0.011 mM for scopoletin (pH 8.0, 31.5°C) [Arabidopsis thaliana]
kcat: 1.73 s-1 for scopoletin (pH 8.0, 31.5°C) [Arabidopsis thaliana]
kcat/KM: 157.3 mM-1 s-1 for scopoletin (pH 8.0, 31.5°C) [Arabidopsis thaliana]
Function: metabolism (the enzyme is involved in coumarin biosynthesis and is part of mechanisms used by plants to assimilate iron) [Arabidopsis thaliana]
Source tissue: root [Arabidopsis thaliana]
pH optimum: 8 [Arabidopsis thaliana]
Temperature optimum: 31.5 °C [Arabidopsis thaliana]
Cloning: expression of S8H protein in Nicotiana benthamiana leaves [Arabidopsis thaliana]; heterologous expression in Escherichia coli [Arabidopsis thaliana]
Names used: At3g12900 protein [Arabidopsis thaliana]; S8H [Arabidopsis thaliana]

Rajniak, J.; Giehl, R.; Chang, E.; Murgia, I.; Von Wiren, N.; Sattely, E. Biosynthesis of redox-active metabolites in response to iron deficiency in plants (2018), Nat. Chem. Biol., 14, 442-450 .
Organisms: Arabidopsis thaliana
Protein: S8H (Q9LE86)
Natural substrates and products: scopoletin + 2-oxoglutarate + O2 -> fraxetin + succinate + CO2 (the enzyme is involved in biosynthesis of iron(III)-chelating coumarins in higher plants)
Substrates and products: scopoletin + 2-oxoglutarate + O2 -> fraxetin + succinate + CO2
Function: metabolism (the enzyme is involved in biosynthesis of iron(III)-chelating coumarins in higher plants. Under iron-deficiency conditions, a branch of the phenylpropanoid pathway consisting of feruloyl-CoA 6'-hydroxylase 1, scopoletin 8-hydroxylase, and CYP82C4 is strongly induced, thus leading to the synthesis of scopoletin and its conversion into redox-active fraxetin and sideretin. In the rhizosphere, the redox-active coumarins act in concert with other components of the strategy I iron acquisition machinery by solubilizing and reducing iron from sparingly available sources)
Expression: up-regulated (iron-deficiency-dependent upregulation. The iron-deficiency-dependent upregulation is mainly confined to roots)
Source tissue: root (expressed most strongly in the root epidermal layer under iron-deficient conditions)
Cloning: heterologous-pathway reconstitution in Nicotiana benthamiana
Names used: At3g12900; S8H

Tsai, H.H.; Rodriguez-Celma, J.; Lan, P.; Wu, Y.C.; Velez-Bermudez, I.C.; Schmidt, W. Scopoletin 8-hydroxylase-mediated fraxetin production is crucial for iron mobilization (2018), Plant Physiol., 177, 194-207 .
Organisms: Arabidopsis thaliana
Protein: S8H (Q9LE86)
Natural substrates and products: scopoletin + 2-oxoglutarate + O2 -> fraxetin + succinate + CO2 (the enzyme participates in Fe acquisition by mediating the biosynthesis of fraxetin (7,8-dihydroxy-6-methoxycoumarin), a coumarin derived from the scopoletin pathway)
Substrates and products: scopoletin + 2-oxoglutarate + O2 -> fraxetin + succinate + CO2
Function: malfunction (mutants defective in the expression of S8H show increased sensitivity to growth on pH 7.0 media supplemented with an immobile source of Fe and reduced secretion of fraxetin. Transgenic lines overexpressing S8H exhibit an opposite phenotype. Supplementing the media containing immobile Fe with fraxetin partially rescues the s8h mutants); metabolism (the enzyme participates in Fe acquisition by mediating the biosynthesis of fraxetin (7,8-dihydroxy-6-methoxycoumarin), a coumarin derived from the scopoletin pathway. Fraxetin secretion is a decisive factor for calcicole-calcifuge behavior (i.e. the ability/inability to thrive on alkaline soils) of plants); physiological function (the enzyme participates in Fe acquisition by mediating the biosynthesis of fraxetin (7,8-dihydroxy-6-methoxycoumarin), a coumarin derived from the scopoletin pathway. Fraxetin secretion is a decisive factor for calcicole-calcifuge behavior (i.e. the ability/inability to thrive on alkaline soils) of plants)
Expression: up-regulated (the enzyme is highly induced in roots of Fe-deficient plants both at the transcript and protein levels)
Names used: At3g12900; S8H

An, S.; Choi, G.; Ahn, J. Biosynthesis of fraxetin from three different substrates using engineered Escherichia coli (2020), Appl. Biol. Chem., 63, 55 .
Organisms: Arabidopsis thaliana, Oryza sativa
Protein: S8H (Q9LE86) [Arabidopsis thaliana]
Substrates and products: isoscopoletin + 2-oxoglutarate + O2 -> fraxetin + succinate + CO2 (55% conversion) [Arabidopsis thaliana]; no substrates: esculetin, and scoparone [Arabidopsis thaliana]; no substrates: esculetin, isoscopoletin, and scoparone [Oryza sativa]; scopoletin + 2-oxoglutarate + O2 -> fraxetin + succinate + CO2 [Oryza sativa]; scopoletin + 2-oxoglutarate + O2 -> fraxetin + succinate + CO2 (84.8% conversion) [Arabidopsis thaliana]
Variants: synthesis (synthesis of fraxetin by three distinct routes, from ferulic acid, esculetin, and scopoletin. An Escherichia coli strain harboring S8H synthesizes 84.8 microM fraxetin from 100 microM scopoletin. The other two approaches lead to less than half of this amount) [Arabidopsis thaliana]
Cloning: expression in Escherichia coli [Oryza sativa, Arabidopsis thaliana]
Names used: At3g12900 [Oryza sativa, Arabidopsis thaliana]; S8H [Oryza sativa, Arabidopsis thaliana]

Gautam, C.K.; Tsai, H.H.; Schmidt, W. IRONMAN tunes responses to iron deficiency in concert with environmental pH (2021), Plant Physiol., 187, 1728-1745 .
Organisms: Arabidopsis thaliana
Protein: S8H (Q9LE86)
Expression: up-regulated (ectopic expression of the peptides IRONMAN (IMA1 and IMA2)leads to increased expression of MYB72 and scopoletin 8-hydrxylase. The response is strictly dependent on elevated environmental pH)
Application: agriculture (ectopic expression of the peptides IRONMAN (IMA1 and IMA2) improves growth on calcareous soil by inducing biosynthesis and secretion of the catecholic coumarin 7,8-dihydroxy-6-methoxycoumarin (fraxetin) via increased expression of MYB72 and scopoletin 8-hydrxylase. The response is strictly dependent on elevated environmental pH)
Names used: S8H